# UDP-galactose-lipid carrier transferase
KEGG ortholog K16707
Symbol: amsG, cpsA

## Pathways
- Exopolysaccharide biosynthesis (map00543)
